Organism: Homo sapiens
Category: Protein Pathway / Neurological Signaling; Kinase Signaling; Gene Regulatory; Cellular Response

## Description
The 5-HT6 receptor is primarily expressed in the brain and is involved in glutamatergic and cholinergic neuronal activity. The 5-HT6 receptor activates G(s) proteins which lead to the activation of adenylyl cyclase which produces the secondary messenger cAMP. cAMP activates PKA (protein kinase A) which phosphorylates downstream effectors that lead to a specific cellular response.

## Reactions and transport
1. Cyclic AMP-responsive element-binding protein 1 (CREB1) => Cyclic AMP-responsive element-binding protein 1 (CREB1) + Phosphate; enzyme: cAMP-dependent protein kinase catalytic subunit beta (PRKACB); EC 2.7.11.11; in Nucleus
2. Cyclic AMP-responsive element-binding protein 1 (CREB1) + Phosphate => Cyclic AMP-responsive element-binding protein 1 (CREB1); enzyme: Serine/threonine-protein phosphatase PP1-alpha catalytic subunit (PPP1CA); EC 3.1.3.16; in Nucleus
3. Transport: Serotonin [Extracellular Space] => Serotonin [Cytosol]; transporter: 5-hydroxytryptamine receptor 6 (HTR6)
4. Ethylene-responsive transcription factor ESR1 (ESR1) => Phosphate + Ethylene-responsive transcription factor ESR1 (ESR1); enzyme: cAMP-dependent protein kinase catalytic subunit beta (PRKACB); EC 2.7.11.11; in Nucleus
5. Phosphate + Ethylene-responsive transcription factor ESR1 (ESR1) => Ethylene-responsive transcription factor ESR1 (ESR1); enzyme: Serine/threonine-protein phosphatase PP1-alpha catalytic subunit (PPP1CA); EC 3.1.3.16; in Nucleus
6. Adenosine triphosphate => Pyrophosphate + cAMP; in Cytosol
7. cAMP => cAMP-dependent protein kinase catalytic subunit beta (PRKACB) + cAMP; enzyme: cAMP-dependent protein kinase catalytic subunit beta (PRKACB); EC 2.7.11.11; in Cytosol
8. Guanosine triphosphate + 5-hydroxytryptamine receptor 6 (HTR6) => Guanosine diphosphate + 5-hydroxytryptamine receptor 6 (HTR6) + Guanine nucleotide-binding protein G(s) subunit alpha isoforms short (GNAS) + Guanine nucleotide-binding protein gamma-beta (GNGT1, GNB1); enzyme: Guanine nucleotide-binding protein alpha-beta-gamma (GNGT1, GNB1, GNAS); in Cell Membrane

## Linked pathways
Excitatory Neurotransmissiom via cAMP-dependent protein kinase catalytic subunit beta

## Proteins
Gβ (GNB1, P62873); cAMP-dependent protein kinase catalytic subunit beta (PRKACB, P22694); Guanine nucleotide-binding protein G(T) subunit gamma-T1 (GNGT1, P63211); Serine/threonine-protein phosphatase PP1-alpha catalytic subunit (PPP1CA, P62136); Guanine nucleotide-binding protein G(s) subunit alpha isoforms short (GNAS, P63092); Ethylene-responsive transcription factor ESR1 (ESR1, Q9SAD4); Cyclic AMP-responsive element-binding protein 1 (CREB1, P16220); 5-hydroxytryptamine receptor 6 (HTR6, P50406)

## Metabolites
Adenosine triphosphate; Guanosine diphosphate; Guanosine triphosphate; Phosphate; Pyrophosphate; Serotonin; cAMP

## References
PMID 14965245, PMID 14702039, PMID 15372022, PMID 15489334, PMID 3093273, PMID 3131741, PMID 3127824, PMID 2342480, PMID 17974005, PMID 11752375

Pathway: Excitatory Neural Signalling Through 5-HTR 6 and Serotonin (SMP0000312, PW000444)